Organism: Homo sapiens

Regulation collected from pathway and interaction resources:
AR (Androgen receptor) regulates transcription of [this gene product] [HTRIdb; PMID 20610535]

Intercellular roles and location: intracellular, transmembrane

Target: APCDD1L
Identifier: Q8NCL9
Protein name: Protein APCDD1-like